Itgb3bp (MGI:MGI:1914983)
Organism: Mus musculus
Type: Gene Ontology causal activity model

Annotated activities:
- Itgb3bp has no recorded molecular function [no data found: GO_REF:0000015]
- Itgb3bp acts causally upstream of or within positive regulation of epithelial cell proliferation [mutant phenotype: PMID 28795467]
- Itgb3bp acts causally upstream of or within negative regulation of epithelial cell apoptotic process [mutant phenotype: PMID 28795467]
Other statements:
- Itgb3bp (located in kinetochore) [direct assay: PMID 28795467]